AcPIM4 (cpd36099) in ModelSEED biochemistry

formula C36H55O34PR3, charge -1; SMILES *C(=O)OC[C@H](COP(=O)([O-])O[C@@H]1[C@H](O[C@H]2O[C@H](COC(*)=O)[C@@H](O)[C@H](O)[C@@H]2O)[C@H](O)[C@@H](O)[C@H](O)[C@H]1O[C@H]1O[C@H](CO[C@H]2O[C@H](CO[C@H]3O[C@H](CO)[C@@H](O)[C@H](O)[C@@H]3O)[C@@H](O)[C@H](O)[C@@H]2O)[C@@H](O)[C@H](O)[C@@H]1O)OC(*)=O

Synonyms: a 2-O-(6-O-acyl-alpha-D-mannosyl)-6-O-[alpha-D-mannosyl-(1->6)-alpha-D-mannosyl-(1->6)-alpha-D-mannosyl]-1-phosphatidyl-1D-myo-inositol

MetaCyc AcPIM4

Formed in:
- beta-D-Mannosylphosphodecaprenol + AcPIM3 <=> H+ + Decaprenol phosphate + AcPIM4 (rxn46134, EC 2.4.1.M24)
Consumed in:
- beta-D-Mannosylphosphodecaprenol + AcPIM4 <=> H+ + Decaprenol phosphate + AcPIM5 (rxn48443, EC 2.4.1.M23)